Activation of the lipid signaling pathway by GluN1/GluN2A receptor and the creation of transporter mediated drug resistance
Augmentation of anti-cancer drug efficacy in murine hepatocellular carcinoma cellsby aperipherally acting competitive N-methyl-D-aspartate (NMDA) receptor antagonist. Mikko Gynther, et al. J Med Chem. ;60(23):9885-9904. PMC5788303, Figure 1

Activation of the lipid signaling pathway by GluN1/GluN2A receptor and the creation of transporter mediated drug resistance. NMDA binding to the GluN1/GluN2A receptor allows the influx of Ca2+ into the cell, which leads to cPLA2 activation and the release of arachidonic acid (AA) from phospholipids. Arachidonic acid is metabolized to PGE2, which is transported by ABCC transporters out of the cell allowing the PGE2 binding to EP-R. The EP-R activation leads to nuclear translocation of NF-κB followed by ABCG2 protein transcription and MDR.,–

Possible Homo sapiens genes, matched automatically to the figure's text: NDUFA13, MT-CO2, ABCG2
